Organism: Pseudomonas aeruginosa PAO1
General function: metabolic process
Specific function: oxidoreductase activity

Gene Ontology
Function: oxidoreductase activity
Process: metabolic process

Protein: probable short-chain dehydrogenase (PA1470)